A KEGG ortholog group

Functional classification
KEGG Orthology (KO) > Not Included in Pathway or Brite > Unclassified: signaling and cellular processes > Signaling proteins

The ortholog described above: A-kinase anchor protein 8
KEGG ortholog K16525
Symbol: AKAP8

Genes in model organisms
Homo sapiens (human): AKAP8
Mus musculus (house mouse): Akap8
Rattus norvegicus (rat): Akap8

References
Yang Y et al. Interaction between fidgetin and protein kinase A-anchoring protein AKAP95 is critical for palatogenesis in the mouse. J Biol Chem 281:22352-9 (2006) doi:10.1074/jbc.M603626200
Coghlan VM et al. Cloning and characterization of AKAP 95, a nuclear protein that associates with the regulatory subunit of type II cAMP-dependent protein kinase. J Biol Chem 269:7658-65 (1994) PMID:8125992
